Organism: Rickettsia massiliae (strain Mtu5)

Sub-pathway: protein N(6)-(lipoyl)lysine from octanoyl-[acyl-carrier-protein]
Step 1 of 2: Octanoyltransferase, gene lipB (RMA_1349), UniProt A8F300, EC 2.3.1.181
  octanoyl-[ACP] + L-lysyl-[protein] = N(6)-octanoyl-L-lysyl-[protein] + holo-[ACP] + H(+) [RHEA:17665]
  Location: Cytoplasm
  Evidence for the pathway: by sequence model
Step 2 of 2: Lipoyl synthase, gene lipA (RMA_1171), UniProt A8F2M4, EC 2.8.1.8
  [[Fe-S] cluster scaffold protein carrying a second [4Fe-4S](2+) cluster] + N(6)-octanoyl-L-lysyl-[protein] + 2 oxidized [2Fe-2S]-[ferredoxin] + 2 S-adenosyl-L-methionine + 4 H(+) = [[Fe-S] cluster scaffold protein] + N(6)-[(R)-dihydrolipoyl]-L-lysyl-[protein] + 4 Fe(3+) + 2 hydrogen sulfide + 2 5'-deoxyadenosine + 2 L-methionine + 2 reduced [2Fe-2S]-[ferredoxin] [RHEA:16585]
  Cofactors: [4Fe-4S] cluster
  Location: Cytoplasm
  Function: Catalyzes the radical-mediated insertion of two sulfur atoms into the C-6 and C-8 positions of the octanoyl moiety bound to the lipoyl domains of lipoate-dependent enzymes, thereby converting the octanoylated domains into lipoylated derivatives.
  Evidence for the pathway: by sequence model

Pathway: protein lipoylation via endogenous pathway (protein modification) in Rickettsia massiliae (strain Mtu5).
